(4S)-3,5,9-trihydroxy-4-methylundecanoyl-[SpnC polyketide synthase] (cpd48450) in ModelSEED biochemistry

formula C26H48N3O12PR2S, charge 0; SMILES *[NH2+][C@@H](COP(=O)([O-])OCC(C)(C)[C@@H](O)C(=O)NCCC(=O)NCCSC(=O)CC(O)[C@@H](C)C(O)CCCC(O)CC)C(*)=O

MetaCyc 3-5-9-Trihydroxy-4-methylundecanoyl-SpnC

Formed in:
- NADPH + 2 H+ + Malonyl-CoA + (2S)-3,7-dihydroxy-2-methylnonanoyl-[SpnC polyketide synthase] <=> NADP + CoA + CO2 + (4S)-3,5,9-trihydroxy-4-methylundecanoyl-[SpnC polyketide synthase] (rxn57520)
Consumed in:
- NADPH + 2 H+ + Malonyl-CoA + (4S)-3,5,9-trihydroxy-4-methylundecanoyl-[SpnC polyketide synthase] + a holo [SpnD polyketide synthase] <=> H2O + NADP + CoA + CO2 + (6S)-5,7,11-trihydroxy-6-methyl-tridec-2-enoyl-[SpnD polyketide synthase] + a holo [SpnC polyketide synthase] (rxn57799)